# mitochondrial potassium channel
KEGG ortholog K26469
Symbol: CCDC51, MITOK

Functional classification
  KEGG Orthology (KO) > Brite Hierarchies > Protein families: signaling and cellular processes > Transporters
  Transporters > Other transporters > Others

Genes in model organisms
  Homo sapiens (human): CCDC51
  Mus musculus (house mouse): Ccdc51
  Caenorhabditis elegans (nematode): ZC477.3
  Rattus norvegicus (rat): Ccdc51
  Danio rerio (zebrafish): ccdc51

Cross-references
  GO: 0062156

References
  Paggio A et al. Identification of an ATP-sensitive potassium channel in mitochondria. Nature 572:609-613 (2019) PMID:31435016
